(1S)-Hydroxy-(2S)-N-acetyl-L-cysteinyl-1,2-dihydronaphthalene
KEGG compound C14798

[Properties]
- Formula: C15H17NO4S
- Exact mass: 307.0878
- Mol weight: 307.37

[Reactions]
- (1S)-Hydroxy-(2S)-glutathionyl-1,2-dihydronaphthalene <=> (1S)-Hydroxy-(2S)-N-acetyl-L-cysteinyl-1,2-dihydronaphthalene (R07008)

[Pathways]
- Metabolism of xenobiotics by cytochrome P450 (map00980)

[Cross-references]
- PubChem: 17395796
- ChEBI: 33999
- J-GLOBAL: J564.067I
